GABRA1 (gamma-aminobutyric acid (GABA) A receptor, alpha 1)
Signalling relations curated in SPIKE. Organism: Homo sapiens.

Interacts with: PRKCG (IP) [PMID 16713569]